Module: Cationic antimicrobial peptide (CAMP) resistance, lysyl-phosphatidylglycerol (L-PG) synthase MprF
KEGG module M00726
Class: Signature modules > Gene set > Drug resistance

Required orthologs, block by block:
1. two-component system, OmpR family, sensor histidine kinase GraS (graS, K19077)
2. two-component system, OmpR family, response regulator protein GraR (graR, K19078)
3. phosphatidylglycerol lysyltransferase (mprF, fmtC, K14205)

Logical definition:
K19077 K19078 K14205

Organisms with the complete set:
- 104 genomes: Bacteria 104
- Including Sulfitobacter donghicola, Staphylococcus aureus subsp. aureus N315 (MRSA/VSSA), Staphylococcus aureus subsp. aureus Mu50 (MRSA/VISA), Staphylococcus aureus subsp. aureus Mu3 (MRSA/hetero-VISA), Staphylococcus aureus subsp. aureus JH1 (MRSA/VSSA), Staphylococcus aureus subsp. aureus JH9 (MRSA/VISA)

Pathways:
- Cationic antimicrobial peptide (CAMP) resistance (map01503)

Comment:
- Resistance mechanism: addition of lysine to phospholipids

References:
- Falord M et al. GraXSR proteins interact with the VraFG ABC transporter to form a five-component system required for cationic antimicrobial peptide sensing and resistance in Staphylococcus aureus. Antimicrob Agents Chemother 56:1047-58 (2012) doi:10.1128/AAC.05054-11
- Yang SJ et al. The Staphylococcus aureus two-component regulatory system, GraRS, senses and confers resistance to selected cationic antimicrobial peptides. Infect Immun 80:74-81 (2012) doi:10.1128/IAI.05669-11
- Otto M. Staphylococcus epidermidis--the 'accidental' pathogen. Nat Rev Microbiol 7:555-67 (2009) doi:10.1038/nrmicro2182
